# Runimotamab (USAN/INN)
KEGG drug D12236

## Properties
Formula: C6498H10024N1728O2025S42
Exact mass: 146008.2791
Mol weight: 146098.29
Type: Bispecific antibody
Sequence: (A chain) EVQLVESGGG LVQPGGSLRL SCAASGFNIK DTYIHWVRQA PGKGLEWVAR IYPTNGYTRY ADSVKGRFTI SADTSKNTAY LQMNSLRAED TAVYYCSRWG GDGFYAMDYW GQGTLVTVSS ASTKGPSVFP LAPSSKSTSG GTAALGCLVK DYFPEPVTVS WNSGALTSGV HTFPAVLQSS GLYSLSSVVT VPSSSLGTQT YICNVNHKPS NTKVDKKVEP KSCDKTHTCP PCPAPELLGG PSVFLFPPKP KDTLMISRTP EVTCVVVDVS HEDPEVKFNW YVDGVEVHNA KTKPREEQYG STYRVVSVLT VLHQDWLNGK EYKCKVSNKA LPAPIEKTIS KAKGQPREPQ VYTLPPSREE MTKNQVSLWC LVKGFYPSDI AVEWESNGQP ENNYKTTPPV LDSDGSFFLY SKLTVDKSRW QQGNVFSCSV MHEALHNHYT QKSLSLSPGK (B chain) EVQLVQSGAE VKKPGASVKV SCKASGYTFT NYYIHWVRQA PGQGLEWIGW IYPGDGNTKY NEKFKGRATL TADTSTSTAY LELSSLRSED TAVYYCARDS YSNYYFDYWG QGTLVTVSSA STKGPSVFPL APSSKSTSGG TAALGCLVKD YFPEPVTVSW NSGALTSGVH TFPAVLQSSG LYSLSSVVTV PSSSLGTQTY ICNVNHKPSN TKVDKKVEPK SCDKTHTCPP CPAPELLGGP SVFLFPPKPK DTLMISRTPE VTCVVVDVSH EDPEVKFNWY VDGVEVHNAK TKPREEQYGS TYRVVSVLTV LHQDWLNGKE YKCKVSNKAL PAPIEKTISK AKGQPREPQV YTLPPSREEM TKNQVSLSCA VKGFYPSDIA VEWESNGQPE NNYKTTPPVL DSDGSFFLVS KLTVDKSRWQ QGNVFSCSVM HEALHNHYTQ KSLSLSPGK (C chain) DIVMTQSPDS LAVSLGERAT INCKSSQSLL NSRTRKNYLA WYQQKPGQPP KLLIYWASTR ESGVPDRFSG SGSGTDFTLT ISSLQAEDVA VYYCTQSFIL RTFGQGTKVE IKRTVAAPSV FIFPPSDEQL KSGTASVVCL LNNFYPREAK VQWKVDNALQ SGNSQESVTE QDSKDSTYSL SSTLTLSKAD YEKHKVYACE VTHQGLSSPV TKSFNRGEC (D chain) DIQMTQSPSS LSASVGDRVT ITCRASQDVN TAVAWYQQKP GKAPKLLIYS ASFLYSGVPS RFSGSRSGTD FTLTISSLQP EDFATYYCQQ HYTTPPTFGQ GTKVEIKRTV AAPSVFIFPP SDEQLKSGTA SVVCLLNNFY PREAKVQWKV DNALQSGNSQ ESVTEQDSKD STYSLSSTLT LSKADYEKHK VYACEVTHQG LSSPVTKSFN RGEC (Disulfide bridge: A22-A96, A147-A203, A223-D214, A229-B228, A232-B231, A264-A324, A370-A428, B22-B96, B146-B202, B222-C219, B263-B323, B369-B427, C23-C94, C139-C199, D23-D88, D134-D194)

## Efficacy
Antineoplastic

## Targets
ERBB2 (HER2, CD340)
CD3E

## Pathways of the targets
ErbB signaling pathway (hsa04012)

## Classification
Target-based classification of drugs > Protein kinases > Receptor tyrosine kinases (RTK) > EGFR family > ERBB2 (HER2, CD340)
Target-based classification of drugs > Cell surface molecules and ligands > Other cell surface molecules > CD molecules > CD3E

## Cross-references
CAS: 2361325-98-4
PubChem: 497620649
